Organism: Staphylococcus haemolyticus (strain JCSC1435)

Regulator: Arginine repressor, gene argR (SH1395), UniProt Q4L6M1
  Location: Cytoplasm
  Function: Regulates arginine biosynthesis genes.

Sub-pathway: carbamoyl phosphate from bicarbonate
Step 1 of 1: Carbamoyl phosphate synthase small chain, gene carA (SH1712), UniProt Q4L5Q4, EC 6.3.5.5
  hydrogencarbonate + L-glutamine + 2 ATP + H2O = carbamoyl phosphate + L-glutamate + 2 ADP + phosphate + 2 H(+) [RHEA:18633]
  L-glutamine + H2O = L-glutamate + NH4(+) [RHEA:15889]
  Function: Small subunit of the glutamine-dependent carbamoyl phosphate synthetase (CPSase). CPSase catalyzes the formation of carbamoyl phosphate from the ammonia moiety of glutamine, carbonate, and phosphate donated by ATP, constituting the first step of 2 biosynthetic pathways, one leading to arginine and/or urea and the other to pyrimidine nucleotides. The small subunit (glutamine amidotransferase) binds and cleaves glutamine to supply the large subunit with the substrate ammonia.
  Evidence for the pathway: by sequence model
Step 1 of 1: Carbamoyl phosphate synthase large chain, gene carB (SH1711), UniProt Q4L5Q5, EC 6.3.4.16, 6.3.5.5
  hydrogencarbonate + L-glutamine + 2 ATP + H2O = carbamoyl phosphate + L-glutamate + 2 ADP + phosphate + 2 H(+) [RHEA:18633]
  hydrogencarbonate + NH4(+) + 2 ATP = carbamoyl phosphate + 2 ADP + phosphate + 2 H(+) [RHEA:18029]
  Cofactors: Mg(2+), Mn(2+)
  Function: Large subunit of the glutamine-dependent carbamoyl phosphate synthetase (CPSase). CPSase catalyzes the formation of carbamoyl phosphate from the ammonia moiety of glutamine, carbonate, and phosphate donated by ATP, constituting the first step of 2 biosynthetic pathways, one leading to arginine and/or urea and the other to pyrimidine nucleotides. The large subunit (synthetase) binds the substrates ammonia (free or transferred from glutamine from the small subunit), hydrogencarbonate and ATP and carries out an ATP-coupled ligase reaction, activating hydrogencarbonate by forming carboxy phosphate which reacts with ammonia to form carbamoyl phosphate.
  Evidence for the pathway: by sequence model

Sub-pathway: L-arginine from L-ornithine and carbamoyl phosphate
Step 1 of 3: Ornithine carbamoyltransferase, gene argF (SH0258), UniProt Q4L9V8, EC 2.1.3.3
  carbamoyl phosphate + L-ornithine = L-citrulline + phosphate + H(+) [RHEA:19513]
  Location: Cytoplasm
  Evidence for the pathway: by sequence model
Step 2 of 3: Argininosuccinate synthase, gene argG (SH1989), UniProt Q4L4X7, EC 6.3.4.5
  L-citrulline + L-aspartate + ATP = 2-(N(omega)-L-arginino)succinate + AMP + diphosphate + H(+) [RHEA:10932]
  Location: Cytoplasm
  Evidence for the pathway: by sequence model
Step 3 of 3: Argininosuccinate lyase, gene argH (SH1990), UniProt Q4L4X6, EC 4.3.2.1
  2-(N(omega)-L-arginino)succinate = fumarate + L-arginine [RHEA:24020]
  Location: Cytoplasm
  Evidence for the pathway: by sequence model

Pathway: L-arginine biosynthesis (amino-acid biosynthesis) in Staphylococcus haemolyticus (strain JCSC1435).
